Myotubularin-related protein 14 (gene MTMR14, UniProt Q8NCE2, HMDBP08923, locus 3p26); also called HCV NS5A-transactivated protein 4 splice variant A-binding protein 1, NS5ATP4ABP1, hJumpy

Organism: Homo sapiens
Type: enzyme
EC: 3.1.3.95
Location: Cytoplasm
General function: Involved in protein tyrosine phosphatase activity
Specific function: Lipid phosphatase which efficiently dephosphorylates phosphatidylinositol 3-phosphate (PtdIns3P) and PtdIns(3,5)P2; inactive toward PtdIns4P, PtdIns(3,4)P2, PtdIns(4,5)P2 and PtdIns(3,4,5)P3

Associated metabolites:
Phosphate

Gene Ontology:
Function: protein tyrosine phosphatase activity; phosphoric ester hydrolase activity; phosphatase activity; phosphoprotein phosphatase activity; hydrolase activity; catalytic activity; hydrolase activity, acting on ester bonds
Process: metabolic process; cellular metabolic process; phosphorus metabolic process; phosphate metabolic process; dephosphorylation

References:
PMID 14702039, PMID 15489334, PMID 19608861, PMID 17924679, PMID 17974005, PMID 18220336, PMID 17008356